Possible Homo sapiens genes, matched automatically to the figure's text: PTEN, MTOR, EGFR, GRB2
Possible Mus musculus genes, matched automatically to the figure's text: Pten, Mtor, Egfr, Grb2, ras

Caption: The proposed action mechanism oficotinib-triazole derivativesin ESCC cells. Icotinib-triazole derivatives inhibits cell proliferation, induces apoptosis and cell cycle arrest of ESCC cells via EGFR-mediated mitogen-activated protein kinase (MAPK) pathway, leading to the inactivation of RAS-Raf-MAPK pathway.
Paper: Icotinib derivatives as tyrosine kinase inhibitors with anti-esophageal squamous carcinoma activity. Xiaojie Chen, et al. Front Pharmacol. 2022;13:1028692. PMC9709406, F6
Pathway figure: Icotinib derivatives as tyrosine kinase inhibitors with anti-esophageal squamous carcinoma activity
